insecticidal crystal protein, Bacillus Thuringiensis
Bombyx mori, Comparative Toxicogenomics Database, MeSH C030956

Insecticidal crystal protein, Bacillus Thuringiensis binds to protein:
- ABCC2 (PMID 26152191)
- BTR175 (PMID 12403648)

Effects on cell and tissue processes:
- [insecticidal crystal protein, Bacillus Thuringiensis binds to ABCC2 protein] which results in increased positive regulation of necrotic cell death, in Imaginal Discs (PMID 26152191)
- [insecticidal crystal protein, Bacillus Thuringiensis binds to ABCC2 protein] which results in increased positive regulation of necrotic cell death, in Fat Body (PMID 26152191)
